PRKCG (protein kinase C, gamma)
Signalling relations curated in SPIKE. Organism: Homo sapiens.

- Member of: PRKC (family)
- Upstream: PDPK1 activates (+) PRKCG by transcription regulation [Chung 2006, PMID 17053865]
- Downstream: PRKCG activates (+) RAF1 by transcription regulation [Chung 2006, PMID 17053865]
- Downstream: PRKCG activates (+) DVL2 by phosphorylation [Chen 2003, PMID 12958364]
- Downstream: PRKCG inhibits (-) the regulation of NFE2L2 by KEAP1 by phosphorylation, acting on KEAP1 [Huang 2002, PMID 12198130]
- Interacts with: EXOC5 (IP) [PMID 16713569]; PICK1 (IP) [PMID 16713569]; DVL2 [PMID 12958364]; GABRA1 (IP) [PMID 16713569]; RGS2 (IP) [PMID 16713569]; YWHAG (IP) [PMID 16713569]; YWHAE [PMID 15459208]; PTPN1 [PMID 17092689]; NOXA1 (IP) [PMID 16713569]; CCHCR1 (IP) [PMID 16713569]; PDLIM5 (IP) [PMID 16713569]; GRIA4 (IP) [PMID 16713569]; GABRA4 (IP) [PMID 16713569]; TIAM1 (IP) [PMID 16713569]